2-hexadecanoyl-sn-glycero-3-phosphocholine + (5Z,8Z,11Z,14Z)-eicosatetraenoyl-CoA = 1-(5Z,8Z,11Z,14Z-eicosatetraenoyl)-2-hexadecanoyl-sn-glycero-3-phosphocholine + CoA
Rhea reaction RHEA:87435

Left side:
- 2-hexadecanoyl-sn-glycero-3-phosphocholine [2-palmitoyl-sn-glycero-3-phosphocholine]: CHEBI:76078; formula C24H50NO7P, charge 0; SMILES CCCCCCCCCCCCCCCC(=O)O[C@H](CO)COP(=O)([O-])OCC[N+](C)(C)C
- (5Z,8Z,11Z,14Z)-eicosatetraenoyl-CoA [arachidonoyl-CoA(4−)]: CHEBI:57368; formula C41H62N7O17P3S, charge -4; SMILES CCCCC/C=C\C/C=C\C/C=C\C/C=C\CCCC(=O)SCCNC(=O)CCNC(=O)[C@H](O)C(C)(C)COP(=O)([O-])OP(=O)([O-])OC[C@H]1O[C@@H](n2cnc3c(N)ncnc32)[C@H](O)[C@@H]1OP(=O)([O-])[O-]
Right side:
- 1-(5Z,8Z,11Z,14Z-eicosatetraenoyl)-2-hexadecanoyl-sn-glycero-3-phosphocholine [1-arachidonoyl-2-palmitoyl-sn-glycero-3-phosphocholine]: CHEBI:77694; formula C44H80NO8P, charge 0; SMILES CCCCC/C=C\C/C=C\C/C=C\C/C=C\CCCC(=O)OC[C@H](COP(=O)([O-])OCC[N+](C)(C)C)OC(=O)CCCCCCCCCCCCCCC
- CoA [coenzyme A(4−)]: CHEBI:57287; formula C21H32N7O16P3S, charge -4; SMILES CC(C)(COP(=O)([O-])OP(=O)([O-])OC[C@H]1O[C@@H](n2cnc3c(N)ncnc32)[C@H](O)[C@@H]1OP(=O)([O-])[O-])[C@@H](O)C(=O)NCCC(=O)NCCS
Status: approved, chemically balanced.

Literature: PMID:41478358
